Pathway figure: Two-step proteolytic processing of RseA
Paper: YaeL (EcfE) activates the σE pathway of stress response through a site-2 cleavage of anti-σE, RseA. Kazue Kanehara, et al. Genes Dev. 2002 Aug 15;16(16):2147-2155. PMC186437, F7

Caption: Two-step proteolytic processing of RseA. RseA first receives a cleavage by DegS on the periplasmic side, which somehow triggers the second cleavage by YaeL on the cytoplasmic side or within the membrane. The end result will be elimination of RseA and release of active σE.
